THAP11: pathway-derived functional interactions
Reactome functional interaction network. Organism: Homo sapiens.

- THAP11 is acted on by [expression control] CTCF, SIX5.